Organism: Homo sapiens

Regulation collected from pathway and interaction resources:
Binding partners, no direction known: KRT80 [HuRI, IntAct; PMID 32296183]

Intercellular roles and location: ecm, extracellular, intracellular

Target: KRT32
Identifier: Q14532
Protein name: Keratin, type I cuticular Ha2